Reaction: mercaptoethanol + phenylacetaldehyde oxime + O2 + NADPH = S-Mercaptoyl-phenylacetaldoxime + NADP(+) + 2 H2O
Not balanced or not checked.
Compounds:
- mercaptoethanol (MNXM1093356; chebi:41218), C2H6OS, charge 0, SMILES OCCS
- phenylacetaldehyde oxime (MNXM732958; chebi:47791), C8H9NO, charge 0, SMILES ON=CCC1=CC=CC=C1
- O2 (MNXM735438; chebi:15379), O2, charge 0, SMILES O=O
- NADPH (MNXM738702; chebi:57783), C21H26N7O17P3, charge -4, SMILES NC(=O)C1=CN([C@@H]2O[C@H](COP(=O)([O-])OP(=O)([O-])OC[C@H]3O[C@@H](N4C=NC5=C4N=CN=C5N)[C@H](OP(=O)([O-])[O-])[C@@H]3O)[C@@H](O)[C@H]2O)C=CC1
- S-Mercaptoyl-phenylacetaldoxime (MNXM1099923; sabiorkM:30484)
- NADP(+) (MNXM5; chebi:58349), C21H25N7O17P3, charge -3, SMILES NC(=O)C1=CC=C[N+]([C@@H]2O[C@H](COP(=O)([O-])OP(=O)([O-])OC[C@H]3O[C@@H](N4C=NC5=C4N=CN=C5N)[C@H](OP(=O)([O-])[O-])[C@@H]3O)[C@@H](O)[C@H]2O)=C1
- H2O (WATER; mnx:WATER), H2O, charge 0, SMILES [H]O[H]

The same reaction in each source database:
- SABIO-RK: H+ + NADPH + O2 + 2-Mercaptoethanol + Phenylacetaldoxime = 2 H2O + NADP+ + S-Mercaptoyl-phenylacetaldoxime

Names: (methylsulfanyl)alkanaldoxime N-monooxygenase; aromatic aldoxime N-monooxygenase
EC numbers: 1.14.14.43 ((methylsulfanyl)alkanaldoxime N-monooxygenase); 1.14.14.45 (aromatic aldoxime N-monooxygenase)
Source identifiers: SABIO-RK 14618
MetaNetX MNXR172458
